EC 3.3.2.10: soluble epoxide hydrolase (BRENDA) (part 24 of 26)

Storage:
- -20°C, stable; Mus musculus [Meijer 1985a]
- -20°C, stable for at least 6 months; Mus musculus [Meijer 1985b]
- 25°C, purified recombinant enzyme, half-life is 9-24 h; Gallus gallus [Harris 2006]
- 37°C, purified recombinant enzyme, half-life is below 3 h; Gallus gallus [Harris 2006]
- 4°C, 6 month, stable; Arabidopsis thaliana [Bellevik 2002b]
- 4°C, purified recombinant enzyme, half-life is more than 6 days; Gallus gallus [Harris 2006]
- SPEH1 EH activity displays a half-life of 2 h at 37°C, of over 1 week at 4°C and of 1-2 days at room temperature; Strongylocentrotus purpuratus [Harris 2008]

Oxidation stability:
- sensitive to oxygen; Mus musculus [Meijer 1985b]

Crystal structure:
- enzyme with bound inhibitor N-cyclohexyl-N'-decylurea; Mus musculus [Morisseau 2005]
- hanging drop vapor diffusion method, using 30% (w/v) PEG 3350, 0-10% (w/v) sucrose, at 4°C; Rattus norvegicus, Homo sapiens [Lee 2014]
- hanging-drop method; Agrobacterium tumefaciens [Nardini 2001]
- His-tagged hydrolase domain, in complex with inhibitor N-(5-chloro-1,3-benzoxazol-2-yl)-2-cyclopentylacetamide. The compound binds deeply within the active site of sEH, forming a network of hydrogen-bonding interactionswith key protein atoms; Homo sapiens [Xing 2011]
- modeling of structure in complex with inhibitor N-(1-trifluoroacetylpiperidin-4-yl)-N'-(adamant-1-yl) urea; Homo sapiens [Jones 2006]
- purified recombinant apoenzyme in complex with inhibitors N-(3,3-diphenyl-propyl)-nicotinamide and 4-cyano-N-[3-(4-fluorophenyl)-3-(4-methanesulfonyl-phenyl)-propyl]-benzamide, hanging drop vapour diffusion method, 0.005 ml of protein solution containing 12 mg/ml protein in 100 mM sodium phosphate pH 7.4, 50 mM NaCl and 3 mM DTT, is mixed with 0.005 ml of reservoir solution containing 0.2 M lithium sulfate, 36% PEG 3350, and 0.1 M Tris pH 8.4, and 500 nl of 0.006 mM beta-D-hexadecyl maltoside, 4°C, 1 week, X-ray diffraction structure determination and analysis at 1.95-2.5 A resolution; Homo sapiens [Eldrup 2009]
- purified recombinant enzyme as apo-crystals of sEH by sitting drop vapor diffusion method, mixing of 15-20 mg/ml protein with reservoir solution containing 0.1 M potassium phosphate, pH 7.5, 0.2 M ammonium dihydrogen phosphate, and 22% w/v PEG 3350, 3-4 days, for inhibitor complexed crystals, soaking in 10 mM ligand in mother liquor for 4 h at room temperature, X-ray diffraction structure determination and analysis at 2.0 A resolution, molecular replacement method using PDB ID 1S8O as a search model; Homo sapiens [Amano 2015]
- purified recombinant enzyme in complex with inhibitors 4-(3-cyclohexylureido)-ethanoic acid, N-cyclohexyl-N'-iodophenyl urea, 4-(3-cyclohexylureido)-butyric acid, 4-(3-cyclohexylureido)-hexanoic acid, and 4-(3-cyclohexylureido)-heptanoic acid, vapour diffusion method, 0.005 ml sitting drops of protein solution containing 12-16 mg/ml enzyme, 3 mM DTT, 0.1 M sodium phosphate, pH 7.4, mixed with 0.005 ml precipitant solution containing 0.1 M Tris, pH 8.4, and 34% w/v PEG3350, and 0.005 ml n-hexadecyl-beta-D-maltoside solution, versus 1 ml reservoir solution, 4°C, 7 days, soaking of crystals in precipitation solution containing 30 mM inhibitor, 3 days, 4°C, cryoprotection by 20% sucrose, X-ray diffraction structure determination and analysis at 2.3-3.0 A resolution; Homo sapiens [Gomez 2006]
- purified recombinant enzyme in complex with N-cyclohexyl-N'-(iodophenyl)urea, sitting drop vapour diffusion method, 0.005 ml of 12-16 mg/ml protein in 3 mM DTT, 0.1 M sodium phosphate, pH 7.4, is mixed with 0.005 ml precipitation solution containing 0.1 M Tris, pH 9.0, 30% w/v PEG 4000, and 0.2 M Li2SO4, versus 1 ml reservoir of precipitation solution, 4Ā°C, 10 days, soaking of crystals in inhibitor solution and n-hexadecyl-beta-D-maltoside, X-ray diffraction structure determination and analysis at 2.35 A resolution, modeling; Homo sapiens [Gomez 2004]
- sitting drop vapour diffusion method, X-ray crystal structure determined at 2.6 A resolution, structure of the complex with the inhibitor N-cyclohexyl-NĀ-(iodophenyl)urea determine at 2.35 A resolution; Homo sapiens [Gomez 2004]
- three-dimensional crystal structure is determined at 3.5 A resolution by the multiwavelength anomalous diffraction method using crystals of a seleno-methionine substituted form of enzyme and then refined at 1.8 A resolution; Aspergillus niger [Zou 2000]
- using 0.1 M potassium phosphate, pH 7.5, 0.2 M ammonium dihydrogen phosphate, and 22% (w/v) polyethylene glycol PEG3350; Homo sapiens [Amano 2014]
- wild-type and mutants Y381F, Y465F, Y381F/Y465F. The two active site tyrosine residues act in concert to lower the activation barrier for the alkylation step; Homo sapiens [Hopmann 2006]

Cloning:
- baculovirus expression system; Mus musculus, Solanum tuberosum, cress [Pinot 1995, Morisseau 2000]
- cDNA extraction, RACE PCR with RNA-fragment of soluble epoxide hydrolase-like protein 1 (SPEH1), insertion into baculovirus transfection vector pACUW21 or pBacPAK8, recombinant baculoviruses generated by cotransfection of Spodoptera frugiperda Sf21 cells with described vector and Bsu361-cleaved BacPAK6 viral DNA, infection of Trichoplusia ni High Five cells; Strongylocentrotus purpuratus [Harris 2008]
- cDNA extraction, RACE PCR with RNA-fragment of soluble epoxide hydrolase-like protein 2 (SPEH2), insertion into baculovirus transfection vector pACUW21 or pBacPAK8, recombinant baculoviruses generated by cotransfection of Spodoptera frugiperda Sf21 cells with described vector and Bsu361-cleaved BacPAK6 viral DNA, infection of Trichoplusia ni High Five cells; Strongylocentrotus purpuratus [Harris 2008]
- cDNA library construction, DNA and amino acid sequence determination of the gene encoding the enzyme, genetic organization in a small EH gene family in soybean, overexpression in Escherichia coli strain BL21(DE3); Glycine max [Arahira 2000]
- DNA and amino acid sequence determination and analysis, expression of the His-tagged enzyme in Spodoptera frugiperda Sf21 cells or in Trichoplusia ni Tn5 cells using the baculovirus infection system; Gallus gallus [Harris 2006]
- DNA and amino acid sequence determination and analysis, expression of the potato enzyme in Spodoptera frugiperda cells and in Trichoplusia ni cells using the baculovirus infection system; Solanum tuberosum [Stapleton 1994]
- DNA and amino acid sequence determination and analysis, phylogenetic tree, sequence comparisons, functional expression of wild-type enzyme and expression of enzyme mutants in Escherichia coli strain BL21(DE3); Aspergillus niger [Arand 1999]
- enzyme expression in insect cells using the baculovirus infection system; Homo sapiens [Gomez 2006]
- expressed in CHO cells; Homo sapiens [Luo 2008]
- expressed in Escherichia coli BL21(DE3) cells; Homo sapiens, Danio rerio [Amano 2014, Woo 2012a]
- expressed in Escherichia coli BL21-CodonPlus (DE3) cells; Xenopus laevis [Purba 2014]
- expressed in HepG2 cells; Homo sapiens [EnayetAllah 2008]
- expressed in Mus musculus; Homo sapiens [Zhang 2013]
- expressed in rat pulmonary artery smooth muscle cells; Mus musculus [Keserue 2008]
- expressed with a baculovirus expression system in Spodoptera exigua larvae; Homo sapiens [Shi 2008]
- expression in baculoviral system; Homo sapiens [Xing 2011, Kim 2011]
- expression in Escherichia coli; Rattus norvegicus, Euphorbia lagascae, Caulobacter vibrioides, Homo sapiens, Trichoderma reesei [Arand 1996, Edqvist 2003, Hwang 2008, Cronin 2011, de Oliveira 2016]
- expression in Pichia pastoris; Brassica napus [Bellevik 2002a]
- expression of His-tagged wild-type and mutant enzymes from cDNA in Escherichia coli strain BL21-AI, expression of strep-tagged enzyme from full-length gene in Escherichia coli strain XL1-Blue; Homo sapiens [Cronin 2003]
- expression of sEH using a baculovirus expression; Homo sapiens [Eldrup 2009]
- expression of the enzyme from full-length gene in Escherichia coli strain BL21-AI; Rattus norvegicus [Cronin 2003]
- expression of wild-type and mutant enzymes in insect cells using the baculovirus infection system; Homo sapiens [Newman 2003]
- expression pattern of sEH; Mus musculus [Marowsky 2009]
- gene ephx1, sequence comparisons; Danio rerio [Woo 2012b]
- gene ephx2; Mus musculus, Homo sapiens [Luria 2009, Iliff 2009]
- gene EPHX2, expression of His-tagged wild-type and mutant enzymes in Spodoptera frugiperda Sf21 cells using the baculovirus infection system; Homo sapiens [Srivastava 2004]
- gene EPHX2, expression of wild-type and mutant enzymes; Mus musculus [Merkel 2010]
- gene Ephx2, located on chromosome 8p21-p12; Homo sapiens [Wang 2010]
- gene EPHX2, quantitative real-time PCR expression analysis; Mus musculus [Mangels 2016]
- gene EPHX2, recombinant expression of C-terminally His6-tagged full-length enzyme in Escherichia coli strain BL21(DE3); Homo sapiens [Amano 2015]
- genotyping of coronary heart disease patients; Homo sapiens [Kullmann 2009]
- gGenotyping for Ephx2-/-, Ephx2+/-, and Ephx2+/+ mice, overview; Mus musculus [Luo 2010]
- mutants are expressed in Escherichia coli BL21-AI cells; Homo sapiens [Cronin 2008]
- overexpression in Pichia pastoris. A tag containing six His residues is added to the N-terminus to enable efficient one-step purification; Arabidopsis thaliana [Bellevik 2002b]
- produced in a baculovirus expression system; Mus musculus, Rattus norvegicus, Homo sapiens [Hwang 2007]
- recombinant expression of human soluble epoxide hydrolase (sEH) in insect cells via baculovirus transfection system; Homo sapiens [Lee 2017]
- recombinant expression of soluble full-length enzyme in HEK293-F cells via baculovirus transfection system, recombinant expression of the C-terminal domain in Escherichia coli strain Ros2(DE3) and of N-terminally His-tagged full-length enzyme in Escherichia coli strain DH5alpha C2987, method optimization; Homo sapiens [Abis 2019]
- sEH cloning from liver, expression of N-terminal His-tagged sEH in Escherichia coli strain BL21(DE3) by auto-induction, subcloning in Escherichia coli strain DH5alpha, method development, overview. Expression of sEH in Spodoptera frugiperda Sf9 cells using the baculovirus transfection system, Method comparisons, overview; Homo sapiens [Nishi 2010]
- sEH expression in HEK-293 cells; Homo sapiens [Xie 2010]
- sEH expression in HEK-293 cells under the control of the cytomegalo virus promoter, tissue expression analysis by real-time quantitative reverse transcription PCR; Homo sapiens [Keserue 2010]
- stable expression of GFP-tagged wild-type and modified enzymes in V79 Chinese hamster cells; Rattus norvegicus [Mullen 1999]
- transient expression of wild-type and modified enzymes in HeLa cells, in NIH-3T3 cells, and in tobacco BY-2 cells, the latter via microprojectile bombardment; Mus musculus [Mullen 1999]

Purification:
- 2 cytosolic enzyme forms: 1. cEHTSO, epoxide hydrolase with diagnostic substrate specificity for trans-stilbene oxide and 2. cEHCSO, epoxide hydrolase with diagnostic substrate specificity for cis-stilbene oxide; Homo sapiens [Thomas 1990]
- 425fold from liver cytosol to homogeneity by ammonium sulfate fractionation, cellulose resin, hydroxylapaptite, and ion exchange chromatography; Homo sapiens [Wang 1982]
- affinity purification; Mus musculus [Wixtrom 1988]
- ammonium sulfate precipitation, Ni-NTA column chromatography, Q-Sepharose column chromatography, and Superdex 200 gel filtration; Homo sapiens [Amano 2014]
- from hippocampus for enzyme identification by 2D-electrophoresis and MALDI mass spectrometry; Mus musculus [Shin 2005]
- from liver; Rattus norvegicus, Cavia porcellus, Mus musculus [Wixtrom 1985, Newman 2005]
- from liver by affinity chromatography; Mus musculus, Homo sapiens [Dietze 1993a]
- from liver by affinity chromatography on an epoxy activated resin derivatized with benzyl thiol; Mus musculus [Dietze 1993b]
- from livers, partially by subcellular fractionation; Mus musculus [Dietze 1991]
- native enzyme from dry mature seeds by ammonium sulfate fractionation, ion exchange chromatography and chromatofocusing, the latter step allows separation from the co-purifying seed-specific PR-8 chitinase Chib2, recombinant enzyme from Escherichia coli strain BL21(DE3) by heat treatment at 55°C for 10 min, chromatofocusing and gel filtration; Glycine max [Arahira 2000]
- native enzyme from liver to homogeneity by ultracentrifugation and affinity chromatography on a benzyl thio resin using 4-fluorochalcone oxide as eluent; Rattus norvegicus [Cronin 2003]
- Ni-NTA agarose column chromatography; Xenopus laevis [Purba 2014]
- Ni-NTA column chromatography and gel filtration; Homo sapiens [Cronin 2008]
- partial; Priestia megaterium [Gong 2003]
- recombinant C-terminally His6-tagged full-length enzyme from Escherichia coli strain BL21(DE3) by nickel affinity and anion exchange chromatography, followed by gel filtration; Homo sapiens [Amano 2015]
- recombinant enzyme; Brassica napus [Bellevik 2002a]
- recombinant enzyme and C-terminal domain from Escherichia coli by nickel or benzylthio affinity chromatography and gel filtration; Homo sapiens [Abis 2019]
- recombinant enzyme from Escherichia coli strain BL21(DE3) to homogeneity by ammonium sulfate fractionation, anion exchange and hydrophobic interaction chromatography, and gel filtration; Aspergillus niger [Arand 1999]
- recombinant enzyme from insect cells in several steps including a final gel filtration step; Homo sapiens [Gomez 2006]
- recombinant His-tagged enzyme from Sf21 or Tn5 insect cells by nickel affinity chromatography; Gallus gallus [Harris 2006]
- recombinant His-tagged sEH from Escherichia coli strain BL21(DE3) by nickel affinity chromatography; Homo sapiens [Nishi 2010]
- recombinant His-tagged wild-type and mutant enzymes from Escherichia coli strain BL21-AI by nickel affinity chromatography, recombinant strep-tagged wild-type enzyme from Escherichia coli strain XL1-Blue by streptavidin affinity chromatography; Homo sapiens [Cronin 2003]
- recombinant His-tagged wild-type and mutant enzymes from Sf21 insect cells by nickel affinity chromatography; Homo sapiens [Srivastava 2004]
- recombinant soluble epoxide hydrolase (sEH) from insect cells by affinity chromatography; Homo sapiens [Lee 2017]
- recombinant wild-type and mutant enzymes from insect cells by affinity chromatography; Homo sapiens [Newman 2003]
- to homogeneity from liver by ultracentrifugation, ion exchange, hydrophobic interaction and hydroxyapatite chromatography; Mus musculus [Haeggstroem 1986]
- Trichoplusia ni High Five cells homogenization by Ultra Turrax, talon metal affinity resin, concentration in a 30000 Da cut Centricon centrifugal filter unit, desalting with desalting column; Strongylocentrotus purpuratus [Harris 2008]

Application:
- sEH may have tissue- or cell-type-specific functionality; Homo sapiens [Enayetallah 2006b]
- agriculture (the isolation of BNSEH1 will facilitate metabolic studies of resistance and seed oil modification in the important oilcrop Brassica napus); Brassica napus [Bellevik 2002a]
- analysis (development of a high-throughput screen assay for soluble epoxide hydrolase inhibition using (3-phenyl-oxiranyl)-acetic acid cyano-(6-methoxy-naphthalen-2-yl)-methyl ester as a substrate. Assay is accurate and precise); Homo sapiens [Wolf 2006]
- drug development (sEH is a cross-functional target with the potential for therapeutic utility in the areas of hypertension, inflammation, and organ protection); Mus musculus [Marino 2009]
- drug development (sEH is a target for drug design, since inhibition of sEH leads to an increase in circulating levels of epoxyeicosatrienoic acids, resulting in the potentiation of their in vivo pharmacological properties); Homo sapiens, Rattus norvegicus [Eldrup 2009]
- drug development (soluble epoxide hydrolase (sEH) is a potential target for the treatment of inflammation and hypertension); Homo sapiens [Amano 2015]
- drug development (the enzyme is a promising target for drug development); Homo sapiens [Barbosa-Sicard 2009]
- medicine (EPHX2 contributes to the risk of subclinical cardiovascular disease); Homo sapiens [Burdon 2008]
- medicine (allelic variation of EPHX2 is associated with heart failure); Mus musculus, Rattus norvegicus [Gross 2009]
- medicine (because of its central physiological role in disease states such as cardiac hypertrophy, diabetes, hypertension, and pain, the enzym is used as a therapeutic target); Homo sapiens [Harris 2013]
- medicine (brain microvascular endothelial cells from female brain are more resistant to ischemic injury compared to male cells due to lower expression of soluble epoxide hydrolase); Mus musculus [Gupta 2012]
- medicine (enzyme inhibition is used in treatment of hypertension); Homo sapiens [Gomez 2006]
- medicine (expression of soluble epoxide hydrolase is significantly lower in stroke-prone than in stroke-resitant rats. Identification of 3 polymorphisms that significantly influence promoter transcriptional activity in vitro); Rattus norvegicus [Corenblum 2008]
- medicine (genetic variation in or near the EPHX2 gene contributes to the risk of ischemic stroke); Homo sapiens [Gschwendtner 2008]
- medicine (inhibition of sEH leads to antihyperalgesia); Rattus norvegicus [Inceoglu 2008]
- medicine (inhibition of soluble epoxide hydrolase by orally active inhibitor 12-(3-adamantan-1-yl-ureido)-dodecanoic acid is effective in persistently reducing blood pressure in female spontaneously hypertensive rats when 12-(3-adamantan-1-yl-ureido)-dodecanoic acid is applied during the perinatal phase. This is accompanied by marked increases in major renal arachidonic acid epoxides and decreases in renal lipoxygenase products of arachidonic acid. Early inhibition of SEH induces a delayed increase in renal 5-HETE at 24 weeks, in contrast to a decrease at 2 weeks. Inhibition of SEH in female spontaneously hypertensive rats from 8 to 12 weeks does not reduce blood but causes profound decreases in renal 15(S)-HETrE, LTB4, TBX2, 5-HETE, and 20-HETE and increases in TriHOMEs. In male spontaneously hypertensive rats, blood pressure reduction after perinatal AUDA is transient); Rattus norvegicus [Koeners 2011]
- medicine (intratracheal instillation of benzo(a)pyrene significantly suppresses NF-kappaB translocation, sEH, thioredoxin reductase and catalase activities in lung tissue. Glycyrrhizic acid oral administration at 50 and 100 mg/kg body weight significantly shows protection of lung epithelium by suppression of caspases activities in lung tissue and reduction of total protein, total cells, elastase activity. Results indicate a strong correlation between amelioration of sEH and thioredoxin reductase activities, and NF-kappaB activation); Rattus norvegicus [Qamar 2011]

References:
[Wixtrom 1985] Wixtrom, R.N.; Hammock, B.D. Membrane-bound and soluble-fraction epoxide hydrolases (1985), Biochem. Pharmacol. Toxicol., 1, 1-93.
[Wang 1982] Wang, P.; Meijer, J.; Guengerich, F.P. Purification of human liver cytosolic epoxide hydrolase and comparison to the microsomal enzyme (1982), Biochemistry, 21, 5769-5776.
[Meijer 1985a] Meijer, J.; Depierre, J.W. Properties of cytosolic epoxide hydrolase purified from the liver of untreated and clofibrate-treated mice. Purification procedure and physiochemical characterization of the pure enzymes (1985), Eur. J. Biochem., 148, 421-430.
[Meijer 1985b] Meijer, J.; Depierre, J.W. Properties of cytosolic epoxide hydrolase purified from the liver of untreated and clofibrate-treated mice. Characterization of optimal assay conditions, substrate specificity and effects of modulators on the catalytic activity (1985), Eur. J. Biochem., 150, 7-16.
[Wixtrom 1988] Wixtrom, R.N.; Silva, M.H.; Hammock, B.D. Affinity purification of cytosolic epoxide hydrolase using derivatized epoxy-activated Sepharose gels (1988), Anal. Biochem., 169, 71-80.
[Arand 1996] Arand, M.; Wagner, H.; Oesch, F. Asp333, Asp495, and His523 form the catalytic triad of rat soluble epoxide hydrolase (1996), J. Biol. Chem., 271, 4223-4229.
[Pinot 1995] Pinot, F.; Grant, D.F.; Beetham, J.K.; Parker, A.G.; Borhan, B.; Landt, S.; Jones, A.D.; Hammock, B.D. Molecular and biochemical evidence for the involvement of the Asp-333-His-523 pair in the catalytic mechanism of soluble epoxide hydrolase (1995), J. Biol. Chem., 270, 7968-7974.
[Morisseau 2000] Morisseau, C.; Beetham, J.K.; Pinot, F.; Debernard, S.; Newman, J.W.; Hammock, B.D. Cress and potato soluble epoxide hydrolases: purification, biochemical characterization, and comparison to mammalian enzymes (2000), Arch. Biochem. Biophys., 378, 321-332.
[Thomas 1990] Thomas, H.; Schladt, L.; Doehmer, J.; Knehr, M.; Oesch, F. Rat and human liver cytosolic epoxide hydrolases: evidence for multiple forms at the level of protein and mRNA (1990), Environ. Health Perspect., 88, 49-55.
[Gomez 2004] Gomez, G.A.; Morisseau, C.; Hammock, B.D.; Christianson, D.W. Structure of human epoxide hydrolase reveals mechanistic inferences on bifunctional catalysis in epoxide and phosphate ester hydrolysis (2004), Biochemistry, 43, 4716-4723.
[Bellevik 2002a] Bellevik, S.; Zhang, J.; Meijer, J. Brassica napus soluble epoxide hydrolase (BNSEH1) (2002), Eur. J. Biochem., 269, 5295-5302.
[Nardini 2001] Nardini, M.; Rink, R.; Janssen, D.B.; Dijkstra, B.W. Structure and mechanism of the epoxide hydrolase from Agrobacterium radiobacter AD1 (2001), J. Mol. Catal. B, 11, 1035-1042.
[Edqvist 2003] Edqvist, J.; Farbos, I. A germination-specific epoxide hydrolase from Euphorbia lagascae (2003), Planta, 216, 403-412.
[Newman 2003] Newman, J.W.; Morisseau, C.; Harris, T.R.; Hammock, B.D. The soluble epoxide hydrolase encoded by EPXH2 is a bifunctional enzyme with novel lipid phosphate phosphatase activity (2003), Proc. Natl. Acad. Sci. USA, 100, 1558-1563.
[Bellevik 2002b] Bellevik, S.; Summerer, S.; Meijer, J. Overexpression of Arabidopsis thaliana soluble epoxide hydrolase 1 in Pichia pastoris and characterisation of the recombinant enzyme (2002), Protein Expr. Purif., 26, 65-70.
[Zou 2000] Zou, J.; Hallberg, B.M.; Bergfors, T.; Oesch, F.; Arand, M.; Mowbray, S.L.; Jones, T.A. Structure of Aspergillus niger epoxide hydrolase at 1.8 A resolution: implications for the structure and function of the mammalian microsomal class of epoxide hydrolases (2000), Structure Fold. Des., 8, 111-122.
[Shin 2005] Shin, J.H.; Engidawork, E.; Delabar, J.M.; Lubec, G. Identification and characterization of soluble epoxide hydrolase in mouse brain by a robust protein biocehmical method (2005), Amino Acids, 28, 63-69.
[Morisseau 2005] Morisseau, C.; Hammock, B.D. Epoxide hydrolases: mechanisms, inhibitor designs, and biological roles (2005), Annu. Rev. Pharmacol. Toxicol., 45, 311-333.
[Srivastava 2004] Srivastava, P.K.; Sharma, V.K.; Kalonia, D.S.; Grant, D.F. Polymorphisms in human soluble epoxide hydrolase: effects on enzyme activity, enzyme stability, and quarternary structure (2004), Arch. Biochem. Biophys., 427, 164-169.
[Arand 1999] Arand, M.; Hemmer, H.; Duerk, H.; Barattis, J.; Archelas, A.; Furstoss, R. Cloning and molecular characterization of a soluble epoxide hydrolase from Aspergillus niger that is related to mammalian microsomal epoxide hydrolase (1999), Biochem. J., 344, 273-280.
[Dietze 1991] Dietze, E.C.; Kuwano, E.; Casa, J.; Hammock, B.D. Inhibition of cytosolic epoxide hydrolase by trans-3-phenylglycidols (1991), Biochem. Pharmacol., 42, 1163-1175.
[Dietze 1993a] Dietze, E.C.; Stephens, J.; Magdalou, J.; Bender, D.M.; Moyer, M.; Fowler, B.; Hammock, B.D. Inhibition of human and murine cytosolic epoxide hydrolase by group-selective reagents (1993), Comp. Biochem. Physiol. B, 104, 299-308.
[Arahira 2000] Arahira, M.; Nong, V.H.; Udaka, K.; Fukazawa, C. Purification, molecular cloning and ethylene-inducible expression of a soluble-type epoxide hydrolase from soybean (Glycine max [L.] Merr.) (2000), Eur. J. Biochem., 267, 2649-2657.
[Mullen 1999] Mullen, R.T.; Trelease, R.N.; Duerk, H.; Arand.M.; Hammock, B.D.; Oesch, F.; Grant, D.F. Differential subcellular localization of endogenous and transfected soluble epoxide hydrolase in mammalian cells: evidence for isozyme variants (1999), FEBS Lett., 445, 301-305.
[Dietze 1993b] Dietze, E.D.; Kuwano, E.; Hammock, B.D. The interaction of cytosolic epoxide hydrolase with chiral epoxides (1993), Int. J. Biochem., 25, 43-52.
[Haeggstroem 1986] Haeggstroem, J.; Meijer, J.; Radmark, O. Leukotriene A4. Enzymatic conversion into 5,6-dihydroxy-7,9,11,14-eicosatetraenoic acid by mouse liver cytosolic epoxide hydrolase (1986), J. Biol. Chem., 261, 6332-6337.
[Enayetallah 2006b] Enayetallah, A.E.; French, R.A.; Barber, M.; Grant, D.F. Cell-specific subcellular localization of soluble epoxide hydrolase in human tissues (2006), J. Histochem. Cytochem., 54, 329-335.
[Stapleton 1994] Stapleton, A.; Beetham, J.K.; Pinot, F.; Garbarino, J.E.; Rockhold, D.R.; Friedman, M.; Hammock, B.D.; Belknap, W.R. Cloning and expression of soluble epoxide hydrolase from potato (1994), Plant J., 6, 251-258.
[Harris 2006] Harris, T.R.; Morisseau, C.; Walzem, R.L.; Ma, S.J.; Hammock, B.D. The cloning and characterization of a soluble epoxide hydrolase in chicken (2006), Poult. Sci., 85, 278-287.
[Cronin 2003] Cronin, A.; Mowbray, S.; Duerk, H.; Homburg, S.; Fleming, I.; Fisslthaler, B.; Oesch, F.; Arand, M. The N-terminal domain of mammalian soluble epoxide hydrolase is a phosphatase (2003), Proc. Natl. Acad. Sci. USA, 100, 1552-1557.
[Newman 2005] Newman, J.W.; Morisseau, C.; Hammock, B.D. Epoxide hydrolases: their roles and interactions with lipid metabolism (2005), Prog. Lipid Res., 44, 1-51.
[Gomez 2006] Gomez, G.A.; Morisseau, C.; Hammock, B.D.; Christianson, D.W. Human soluble epoxide hydrolase: structural basis of inhibition by 4-(3-cyclohexylureido)-carboxylic acids (2006), Protein Sci., 15, 58-64.
[Gong 2003] Gong, P.F.; Xu, J.H.; Tang, Y.F.; Wu, H.Y. Improved catalytic performance of Bacillus megaterium epoxide hydrolase in a medium containing Tween-80 (2003), Biotechnol. Prog., 19, 652-654.
[Wolf 2006] Wolf, N.M.; Morisseau, C.; Jones, P.D.; Hock, B.; Hammock, B.D. Development of a high-throughput screen for soluble epoxide hydrolase inhibition (2006), Anal. Biochem., 355, 71-80.
[Jones 2006] Jones, P.D.; Tsai, H.J.; Do, Z.N.; Morisseau, C.; Hammock, B.D. Synthesis and SAR of conformationally restricted inhibitors of soluble epoxide hydrolase (2006), Bioorg. Med. Chem. Lett., 16, 5212-5216.
[Hwang 2008] Hwang, S.; Choi, C.Y.; Lee, E.Y. Enantioconvergent bioconversion of p-chlorostyrene oxide to (R)-p-chlorophenyl-1,2-ethandiol by the bacterial epoxide hydrolase of Caulobacter crescentus (2008), Biotechnol. Lett., 30, 1219-1225.
[Corenblum 2008] Corenblum, M.J.; Wise, V.E.; Georgi, K.; Hammock, B.D.; Doris, P.A.; Fornage, M. Altered soluble epoxide hydrolase gene expression and function and vascular disease risk in the stroke-prone spontaneously hypertensive rat (2008), Hypertension, 51, 567-573.
[Hwang 2007] Hwang, S.H.; Tsai, H.J.; Liu, J.Y.; Morisseau, C.; Hammock, B.D. Orally bioavailable potent soluble epoxide hydrolase inhibitors (2007), J. Med. Chem., 50, 3825-3840.
[Hopmann 2006] Hopmann, K.H.; Himo, F. Insights into the reaction mechanism of soluble epoxide hydrolase from theoretical active site mutants (2006), J. Phys. Chem. B, 110, 21299-21310.
[Gross 2009] Gross, G.J.; Nithipatikom, K. Soluble epoxide hydrolase: a new target for cardioprotection (2009), Curr. Opin. Investig. Drugs, 10, 253-258.
[Burdon 2008] Burdon, K.P.; Lehtinen, A.B.; Langefeld, C.D.; Carr, J.J.; Rich, S.S.; Freedman, B.I.; Herrington, D.; Bowden, D.W. Genetic analysis of the soluble epoxide hydrolase gene, EPHX2, in subclinical cardiovascular disease in the Diabetes Heart Study (2008), Diab. Vasc. Dis. Res., 5, 128-134.
[Harris 2008] Harris, T.R.; Aronov, P.A.; Hammock, B.D. Soluble epoxide hydrolase homologs in Strongylocentrotus purpuratus suggest a gene duplication event and subsequent divergence (2008), DNA Cell Biol., 27, 467-477.
[Keserue 2008] Keserue, B.; Barbosa-Sicard, E.; Popp, R.; Fisslthaler, B.; Dietrich, A.; Gudermann, T.; Hammock, B.D.; Falck, J.R.; Weissmann, N.; Busse, R.; Fleming, I. Epoxyeicosatrienoic acids and the soluble epoxide hydrolase are determinants of pulmonary artery pressure and the acute hypoxic pulmonary vasoconstrictor response (2008), FASEB J., 22, 4306-4315.
[EnayetAllah 2008] EnayetAllah, A.E.; Luria, A.; Luo, B.; Tsai, H.J.; Sura, P.; Hammock, B.D.; Grant, D.F. Opposite regulation of cholesterol levels by the phosphatase and hydrolase domains of soluble epoxide hydrolase (2008), J. Biol. Chem., 283, 36592-36598.
[Luo 2008] Luo, B.; Norris, C.; Bolstad, E.S.; Knecht, D.A.; Grant, D.F. Protein quaternary structure and expression levels contribute to peroxisomal-targeting-sequence-1-mediated peroxisomal import of human soluble epoxide hydrolase (2008), J. Mol. Biol., 380, 31-41.
[Cronin 2008] Cronin, A.; Homburg, S.; Duerk, H.; Richter, I.; Adamska, M.; Frere, F.; Arand, M. Insights into the catalytic mechanism of human sEH phosphatase by site-directed mutagenesis and LC-MS/MS analysis (2008), J. Mol. Biol., 383, 627-640.
[Shi 2008] Shi, D.H.; Xu, C.; Guo, B.X.; Wang, X.T.; Chen, Y.X.; Tan, R.X. Inhibition of soluble epoxide hydrolase by extracts derived from inflammation-treating Chinese medicinal herbs (2008), Phytother. Res., 22, 1264-1268.
[Inceoglu 2008] Inceoglu, B.; Jinks, S.L.; Ulu, A.; Hegedus, C.M.; Georgi, K.; Schmelzer, K.R.; Wagner, K.; Jones, P.D.; Morisseau, C.; Hammock, B.D. Soluble epoxide hydrolase and epoxyeicosatrienoic acids modulate two distinct analgesic pathways (2008), Proc. Natl. Acad. Sci. USA, 105, 18901-18906.
[Gschwendtner 2008] Gschwendtner, A.; Ripke, S.; Freilinger, T.; Lichtner, P.; Mueller-Myhsok, B.; Wichmann, H.E.; Meitinger, T.; Dichgans, M. Genetic variation in soluble epoxide hydrolase (EPHX2) is associated with an increased risk of ischemic stroke in white Europeans (2008), Stroke, 39, 1593-1596.
[Luria 2009] Luria, A.; Morisseau, C.; Tsai, H.J.; Yang, J.; Inceoglu, B.; De Taeye, B.; Watkins, S.M.; Wiest, M.M.; German, J.B.; Hammock, B.D. Alteration in plasma testosterone levels in male mice lacking soluble epoxide hydrolase (2009), Am. J. Physiol. Endocrinol. Metab., 297, E375-E383.
[Merkel 2010] Merkel, M.J.; Liu, L.; Cao, Z.; Packwood, W.; Young, J.; Alkayed, N.J.; Van Winkle, D.M. Inhibition of soluble epoxide hydrolase preserves cardiomyocytes: role of STAT3 signaling (2010), Am. J. Physiol. Heart Circ. Physiol., 298, H679-H687.
[Kullmann 2009] Kullmann, S.; Binner, P.; Rackebrandt, K.; Huge, A.; Haltern, G.; Lankisch, M.; Fueth, R.; von Hodenberg, E.; Bestehorn, H.P.; Scheffold, T. Variation in the human soluble epoxide hydrolase gene and risk of restenosis after percutaneous coronary intervention (2009), BMC Cardiovasc. Disord., 9, 48.
[Keserue 2010] Keserue, B.; Barbosa-Sicard, E.; Schermuly, R.T.; Tanaka, H.; Hammock, B.D.; Weissmann, N.; Fisslthaler, B.; Fleming, I. Hypoxia-induced pulmonary hypertension: comparison of soluble epoxide hydrolase deletion vs. inhibition (2010), Cardiovasc. Res., 85, 232-240.
[Wang 2010] Wang, Y.X.; Ulu, A.; Zhang, L.N.; Hammock, B. Soluble epoxide hydrolase in atherosclerosis (2010), Curr. Atheroscler. Rep., 12, 174-183.
[Marino 2009] Marino, J.P. Soluble epoxide hydrolase, a target with multiple opportunities for cardiovascular drug discovery (2009), Curr. Top. Med. Chem., 9, 452-463.
[Iliff 2009] Iliff, J.J.; Alkayed, N.J. Soluble epoxide hydrolase inhibition: targeting multiple mechanisms of ischemic brain injury with a single agent (2009), Future Neurol., 4, 179-199.
[Barbosa-Sicard 2009] Barbosa-Sicard, E.; Froemel, T.; Keserue, B.; Brandes, R.P.; Morisseau, C.; Hammock, B.D.; Braun, T.; Krueger, M.; Fleming, I. Inhibition of the soluble epoxide hydrolase by tyrosine nitration (2009), J. Biol. Chem., 284, 28156-28163.
[Eldrup 2009] Eldrup, A.B.; Soleymanzadeh, F.; Taylor, S.J.; Muegge, I.; Farrow, N.A.; Joseph, D.; McKellop, K.; Man, C.C.; Kukulka, A.; De Lombaert, S. Structure-based optimization of arylamides as inhibitors of soluble epoxide hydrolase (2009), J. Med. Chem., 52, 5880-5895.
[Luo 2010] Luo, P.; Chang, H.H.; Zhou, Y.; Zhang, S.; Hwang, S.H.; Morisseau, C.; Wang, C.Y.; Inscho, E.W.; Hammock, B.D.; Wang, M.H. Inhibition or deletion of soluble epoxide hydrolase prevents hyperglycemia, promotes insulin secretion, and reduces islet apoptosis (2010), J. Pharmacol. Exp. Ther., 334, 430-438.
[Xie 2010] Xie, W.; Tang, X.; Lu, Q.; Ames, R.S.; Ratcliffe, S.J.; Li, H. Development of a high throughput cell-based assay for soluble epoxide hydrolase using BacMam technology (2010), Mol. Biotechnol., 45, 207-217.
[Marowsky 2009] Marowsky, A.; Burgener, J.; Falck, J.R.; Fritschy, J.M.; Arand, M. Distribution of soluble and microsomal epoxide hydrolase in the mouse brain and its contribution to cerebral epoxyeicosatrienoic acid metabolism (2009), Neuroscience, 163, 646-661.
[Nishi 2010] Nishi, K.; Kim, I.H.; Ma, S.J. Expression of the human soluble epoxide hydrolase in Escherichia coli by auto-induction for the study of high-throughput inhibition assays (2010), Protein Expr. Purif., 69, 34-38.
[Koeners 2011] Koeners, M.; Wesseling, S.; Ulu, A.; Sepúlveda, R.; Morisseau, C.; Braam, B.; Hammock, B.; Joles, J. Soluble epoxide hydrolase in the generation and maintenance of high blood pressure in spontaneously hypertensive rats (2011), Am. J. Physiol. Endocrinol. Metab., 300, 691-698.
[Cronin 2011] Cronin, A.; Decker, M.; Arand, M. Mammalian soluble epoxide hydrolase is identical to liver hepoxilin hydrolase (2011), J. Lipid Res., 52, 712-719.
[Xing 2011] Xing, L.; McDonald, J.J.; Kolodziej, S.A.; Kurumbail, R.G.; Williams, J.M.; Warren, C.J.; ONeal, J.M.; Skepner, J.E.; Roberds, S.L. Discovery of potent inhibitors of soluble epoxide hydrolase by combinatorial library design and structure-based virtual screening (2011), J. Med. Chem., 54, 1211-1222.
[Kim 2011] Kim, I.H.; Park, Y.K.; Hammock, B.D.; Nishi, K. Structure-activity relationships of cycloalkylamide derivatives as inhibitors of the soluble epoxide hydrolase (2011), J. Med. Chem., 54, 1752-1761.
[Qamar 2011] Qamar, W.; Khan, R.; Khan, A.Q.; Rehman, M.U.; Lateef, A.; Tahir, M.; Ali, F.; Sultana, S. Alleviation of lung injury by glycyrrhizic acid in benzo(a)pyrene exposed rats: Probable role of soluble epoxide hydrolase and thioredoxin reductase (2011), Toxicology, 291, 25-31.
[Gupta 2012] Gupta, N.C.; Davis, C.M.; Nelson, J.W.; Young, J.M.; Alkayed, N.J. Soluble epoxide hydrolase: sex differences and role in endothelial cell survival (2012), Arterioscler. Thromb. Vasc. Biol., 32, 1936-1942.
[Purba 2014] Purba, E.R.; Oguro, A.; Imaoka, S. Isolation and characterization of Xenopus soluble epoxide hydrolase (2014), Biochim. Biophys. Acta, 1841, 954-962.
[Amano 2014] Amano, Y.; Yamaguchi, T.; Tanabe, E. Structural insights into binding of inhibitors to soluble epoxide hydrolase gained by fragment screening and X-ray crystallography (2014), Bioorg. Med. Chem., 22, 2427-2434.
[Harris 2013] Harris, T.R.; Hammock, B.D. Soluble epoxide hydrolase: gene structure, expression and deletion (2013), Gene, 526, 61-74.
[Woo 2012a] Woo, M.; Kim, H.; Lee, E. Development and characterization of recombinant whole cells expressing the soluble epoxide hydrolase of Danio rerio and its variant for enantioselective resolution of racemic styrene oxides (2012), J. Indust. Eng. Chem., 18, 384-391.
[Lee 2014] Lee, K.S.; Liu, J.Y.; Wagner, K.M.; Pakhomova, S.; Dong, H.; Morisseau, C.; Fu, S.H.; Yang, J.; Wang, P.; Ulu, A.; Mate, C.A.; Nguyen, L.V.; Hwang, S.H.; Edin, M.L.; Mara, A.A.; Wulff, H.; Newcomer, M.E.; Zeldin, D.C.; Hammock, B.D. Optimized inhibitors of soluble epoxide hydrolase improve in vitro target residence time and in vivo efficacy (2014), J. Med. Chem., 57, 7016-7030.
[Zhang 2013] Zhang, W.; Davis, C.M.; Edin, M.L.; Lee, C.R.; Zeldin, D.C.; Alkayed, N.J. Role of endothelial soluble epoxide hydrolase in cerebrovascular function and ischemic injury (2013), PLoS ONE, 8, e61244.
[de Oliveira 2016] de Oliveira, G.; Adriani, P.; Borges, F.; Lopes, A.; Campana, P.; Chambergo, F. Epoxide hydrolase of Trichoderma reesei Biochemical properties and conformational characterization (2016), Int. J. Biol. Macromol., 89, 569-574 .
[Lee 2017] Lee, K.S.; Henriksen, N.M.; Ng, C.J.; Yang, J.; Jia, W.; Morisseau, C.; Andaya, A.; Gilson, M.K.; Hammock, B.D. Probing the orientation of inhibitor and epoxy-eicosatrienoic acid binding in the active site of soluble epoxide hydrolase (2017), Arch. Biochem. Biophys., 613, 1-11 .
[Amano 2015] Amano, Y.; Tanabe, E.; Yamaguchi, T. Identification of N-ethylmethylamine as a novel scaffold for inhibitors of soluble epoxide hydrolase by crystallographic fragment screening (2015), Bioorg. Med. Chem., 23, 2310-2317 .
[Woo 2012b] Woo, M.H.;Kim, H.S.; Lee, E.Y. Development and characterization of recombinant whole cells expressing the soluble epoxide hydrolase of Danio rerio and its variant for enantioselective resolution of racemic styrene oxides (2012), J. Ind. Eng. Chem., 18, 384-391 .
[Mangels 2016] Mangels, N.; Awwad, K.; Wettenmann, A.; Dos Santos, L.R.; Froemel, T.; Fleming, I. The soluble epoxide hydrolase determines cholesterol homeostasis by regulating AMPK and SREBP activity (2016), Prostaglandins Other Lipid Mediat., 125, 30-39 .
[Abis 2019] Abis, G.; Charles, R.L.; Eaton, P.; Conte, M.R. Expression, purification, and characterisation of human soluble epoxide hydrolase (hsEH) and of its functional C-terminal domain (2019), Protein Expr. Purif., 153, 105-113 .